MNXR198345: BHBDCLOS-RXN

Reaction: NADH + acetoacetyl-CoA + H(+) = (3R)-3-hydroxybutanoyl-CoA + NAD(+)
Mass and charge balanced.
Compounds:
- NADH (MNXM10; chebi:57945), C21H27N7O14P2, charge -2, SMILES NC(=O)C1=CN([C@@H]2O[C@H](COP(=O)([O-])OP(=O)([O-])OC[C@H]3O[C@@H](N4C=NC5=C4N=CN=C5N)[C@H](O)[C@@H]3O)[C@@H](O)[C@H]2O)C=CC1
- acetoacetyl-CoA (MNXM1103802; chebi:57286), C25H36N7O18P3S, charge -4, SMILES CC(=O)CC(=O)SCCNC(=O)CCNC(=O)[C@H](O)C(C)(C)COP(=O)([O-])OP(=O)([O-])OC[C@H]1O[C@@H](N2C=NC3=C2N=CN=C3N)[C@H](O)[C@@H]1OP(=O)([O-])[O-]
- H(+) (MNXM1; mnx:PROTON), H, charge 1, SMILES [H+]
- (3R)-3-hydroxybutanoyl-CoA (MNXM1364140; chebi:57315), C25H38N7O18P3S, charge -4, SMILES C[C@@H](O)CC(=O)SCCNC(=O)CCNC(=O)[C@H](O)C(C)(C)COP(=O)([O-])OP(=O)([O-])OC[C@H]1O[C@@H](N2C=NC3=C2N=CN=C3N)[C@H](O)[C@@H]1OP(=O)([O-])[O-]
- NAD(+) (MNXM8; chebi:57540), C21H26N7O14P2, charge -1, SMILES NC(=O)C1=CC=C[N+]([C@@H]2O[C@H](COP(=O)([O-])OP(=O)([O-])OC[C@H]3O[C@@H](N4C=NC5=C4N=CN=C5N)[C@H](O)[C@@H]3O)[C@@H](O)[C@H]2O)=C1

The same reaction in each source database:
- ModelSEED rxn27735 (BHBDCLOS-RXN; reac_213): NADH + H+ + Acetoacetyl-CoA = NAD + (R)-3-Hydroxybutanoyl-CoA
